Pathway: AMP biosynthesis via salvage pathway
Organism: Polaromonas sp. (strain JS666 / ATCC BAA-500)

Class: Purine metabolism

Sub-pathway: AMP from ADP
Step 1 of 1: Adenylate kinase, gene adk (Bpro_2952), UniProt Q129C6, EC 2.7.4.3
  AMP + ATP = 2 ADP [RHEA:12973]
  Location: Cytoplasm
  Function: Catalyzes the reversible transfer of the terminal phosphate group between ATP and AMP. Plays an important role in cellular energy homeostasis and in adenine nucleotide metabolism.
  Evidence for the pathway: by sequence model
